Left side:
- 1-(9Z-octadecenoyl)-sn-glycero-3-phosphate [1-oleoyl-sn-glycero-3-phosphate(2−)]: CHEBI:74544; formula C21H39O7P, charge -2; SMILES CCCCCCCC/C=C\CCCCCCCC(=O)OC[C@@H](O)COP(=O)([O-])[O-]
- H2O [water]: CHEBI:15377; formula H2O, charge 0; SMILES O
Right side:
- 1-(9Z-octadecenoyl)-sn-glycerol [1-oleoyl-sn-glycerol]: CHEBI:75757; formula C21H40O4, charge 0; SMILES CCCCCCCC/C=C\CCCCCCCC(=O)OC[C@@H](O)CO
- phosphate [hydrogenphosphate]: CHEBI:43474; formula HO4P, charge -2; SMILES O=P([O-])([O-])O
Reaction SMILES (left to right): CCCCCCCC/C=C\CCCCCCCC(=O)OC[C@@H](O)COP(=O)([O-])[O-].[H]O[H]>>CCCCCCCC/C=C\CCCCCCCC(=O)OC[C@@H](O)CO.O=P([O-])([O-])O
Status: approved, chemically balanced.

Enzymes curated in Swiss-Prot (21 proteins, 8 organisms):
- Homo sapiens (Human): PLPP1, Phospholipid phosphatase 1 (O14494; physiological direction left-to-right; by similarity); ACP3, Prostatic acid phosphatase (P15309; physiological direction left-to-right; experimental; PMID:10506173); EPHX2, Bifunctional epoxide hydrolase 2 (P34913; physiological direction left-to-right; experimental; PMID:22217705, PMID:22387545); PLPP4, Phospholipid phosphatase 4 (Q5VZY2; physiological direction left-to-right; experimental; PMID:17590538); PLPP5, Phospholipid phosphatase 5 (Q8NEB5; physiological direction left-to-right; experimental; PMID:17590538); ACP6, Lysophosphatidic acid phosphatase type 6 (Q9NPH0; physiological direction left-to-right; experimental; PMID:10506173)
- Mus musculus (Mouse): Ephx2, Bifunctional epoxide hydrolase 2 (P34914; physiological direction left-to-right; by similarity); Plpp4, Phospholipid phosphatase 4 (Q0VBU9; physiological direction left-to-right; by similarity); Plpp5, Phospholipid phosphatase 5 (Q3UMZ3; physiological direction left-to-right; by similarity); Plpp1, Phospholipid phosphatase 1 (Q61469; physiological direction left-to-right; experimental; PMID:15461590, PMID:19215222); Acp6, Lysophosphatidic acid phosphatase type 6 (Q8BP40; physiological direction left-to-right; by similarity); Acp3, Prostatic acid phosphatase (Q8CE08; physiological direction left-to-right; by similarity)
- Bos taurus (Bovine): ACP3, Prostatic acid phosphatase (A6H730; physiological direction left-to-right; by similarity); ACP6, Lysophosphatidic acid phosphatase type 6 (A6H757; physiological direction left-to-right; by similarity)
- Cavia porcellus (Guinea pig): PLPP1, Phospholipid phosphatase 1 (O88956; physiological direction left-to-right; by similarity)
- Pongo abelii (Sumatran orangutan) (Pongo pygmaeus abelii): ACP6, Lysophosphatidic acid phosphatase type 6 (Q5R8C0; physiological direction left-to-right; by similarity)
- Rattus norvegicus (Rat): Plpp1, Phospholipid phosphatase 1 (O08564; physiological direction left-to-right; by similarity); Acp3, Prostatic acid phosphatase (P20646; physiological direction left-to-right; by similarity); Ephx2, Bifunctional epoxide hydrolase 2 (P80299; physiological direction left-to-right; by similarity)
- Sus scrofa (Pig): PLPP1, Phospholipid phosphatase 1 (P60588; physiological direction left-to-right; by similarity)
- Xenopus laevis (African clawed frog): plpp5, Phospholipid phosphatase 5 (Q6GQ62; physiological direction left-to-right; by similarity)

Literature: PMID:10506173, PMID:22217705, PMID:18234677, PMID:22387545

These participants make up RHEA:39835: 1-(9Z-octadecenoyl)-sn-glycero-3-phosphate + H2O = 1-(9Z-octadecenoyl)-sn-glycerol + phosphate
Gene Ontology function: GO:0052642 lysophosphatidic acid phosphatase activity
Specific form of: a 1-acyl-sn-glycero-3-phosphate + H2O = a 1-acyl-sn-glycerol + phosphate (RHEA:33155); (9Z)-octadecenoyl-sn-glycero-3-phosphate + H2O = (9Z-octadecenoyl)-glycerol + phosphate (RHEA:50884)
